MNXR183876: reaction in the MetaNetX namespace

Reaction: genkwanin + Reduced flavin + O2 = Flavin + scutellarein 7-methyl ether + H2O
Not balanced or not checked.
Compounds:
- genkwanin (MNXM54871; chebi:192700), C16H11O5, charge -1, SMILES COC1=CC2=C(C(=O)C=C(C3=CC=C(O)C=C3)O2)C([O-])=C1
- Reduced flavin (MNXM728242; seedM:cpd21035), C12H11N4O2*, charge 0, SMILES [*]N1C2=CC(C)=C(C)C=C2NC2C(=O)NC(=O)N=C21
- O2 (MNXM735438; chebi:15379), O2, charge 0, SMILES O=O
- Flavin (MNXM729101; seedM:cpd11630), C12H9N4O2*, charge 0, SMILES [*]N1C2=CC(C)=C(C)C=C2N=C2C(=O)NC(=O)N=C21
- scutellarein 7-methyl ether (MNXM82481; chebi:192701), C16H12O6, charge 0, SMILES COC1=CC2=C(C(=O)C=C(C3=CC=C(O)C=C3)O2)C(O)=C1O
- H2O (WATER; mnx:WATER), H2O, charge 0, SMILES [H]O[H]

The same reaction in each source database:
- ModelSEED rxn41137: O2 + Genkwanin + Reduced flavin = H2O + H+ + Flavin + 5,6-dihydroxy-2-(4-hydroxyphenyl)-7-methoxy-4H-1-benzopyran-4-one
